Caption: The reaction number R05099 according to the Kyoto Encyclopedia of Genes and Genomes is given for the known reaction. For known enzymes, the E.C. numbers according to the Braunschweig Enzyme Database are given. akg = alpha-ketoglutaric acid, Glu-L = L-glutamic acid.
Paper: In silico and in vitro studies of the reduction of unsaturated α,β bonds of trans-2-hexenedioic acid and 6-amino-trans-2-hexenoic acid – Important steps towards biobased production of adipic acid. Emma Karlsson, et al. PLoS One. 2018;13(2):e0193503. PMC5825115, F1
Pathway figure: In silico and in vitro studies of the reduction of unsaturated A,B bonds of trans-2-hexenedioic acid and 6-amino-trans-2-hexenoic acid – Important steps towards biobased production of adipic acid
